MNXR192510: reaction in the MetaNetX namespace

Reaction: alpha-maltohexaose + beta-maltose = alpha-maltoheptaose + beta-D-glucose
Mass and charge balanced.

The same reaction in each source database:
- Rhea 29627: alpha-maltohexaose + beta-maltose = alpha-maltoheptaose + beta-D-glucose
